Decrease, Fecundity
Key event 328, AOP-Wiki

Level of organisation: Individual
Upstream events: Decrease, Oogenesis; Decreased spermatogenesis
Downstream events: Decrease, Population growth rate; Decrease, Reproduction

Part of:
- DNA methyltransferase inhibition leading to population decline (1) (AOP 336, as adverse outcome)
- DNA methyltransferase inhibition leading to population decline (2) (AOP 337, as adverse outcome)
- DNA methyltransferase inhibition leading to population decline (3) (AOP 338, as adverse outcome)
- DNA methyltransferase inhibition leading to population decline (4) (AOP 339, as adverse outcome)
- Ionizing radiation leads to reduced reproduction in Eisenia fetida via reduced spermatogenesis and cocoon hatchability (AOP 444, as key event)